MNXR147548: N-Acyl-D-aspartate amidohydrolase

Reaction: D-aspartate + Carboxylic acid = an N-acyl-D-aspartate + H2O
Not balanced or not checked.
EC numbers: 3.5.1.83 (N-acyl-D-aspartate deacylase)

The same reaction in each source database:
- ModelSEED rxn01569 (N-Acyl-D-aspartate amidohydrolase; R02182): H2O + N-Acyl-D-aspartate = Carboxylic acid + D-Aspartate
